# ModE regulon

Organism: Prosthecochloris vibrioformis DSM 265
Source: RegPrecise 3
Regulator type: Transcription factor
Regulation mode: repressor (activator)
Size: 11 genes in 3 operons
Method: comparative genomics reconstruction; positions are relative to the first gene's start codon

Regulated operons:
- modD-modA-modB-modC. Site: GTTCGCTATATTCAAATAAACATAACGGTT at -140 (score 5). Genes: modD (Cvib_1491): Molybdenum transport system protein ModD; modA (Cvib_1492): Molybdenum ABC transporter, periplasmic molybdenum-binding protein ModA (TC 3.A.1.8.1); modB (Cvib_1493): Molybdenum transport system permease protein ModB (TC 3.A.1.8.1); modC (Cvib_1494): Molybdenum transport ATP-binding protein ModC (TC 3.A.1.8.1).
- modD-modA-modB-modC. Site: TATCGATATGCAAGCGATTACATAACGCTT at -51 (score 6.3). Genes: modD (Cvib_0108): Molybdenum transport system protein ModD; modA (Cvib_0109): Molybdenum ABC transporter, periplasmic molybdenum-binding protein ModA (TC 3.A.1.8.1); modB (Cvib_0110): Molybdenum transport system permease protein ModB (TC 3.A.1.8.1); modC (Cvib_0111): Molybdenum transport ATP-binding protein ModC (TC 3.A.1.8.1).
- omp_mod-modE-moaA. Site: CACCGTTATCACCTGAACAACACAACGAAA at -47 (score 4.8). Genes: omp_mod (Cvib_1353): Predicted molybdenum transport TonB-dependent receptor; modE (Cvib_1354): Molybdate-responsive transcriptional regulator ModE; moaA (Cvib_1355): Molybdenum cofactor biosynthesis protein MoaA.

Biological process: Molybdopterin biosynthesis
Effector: Molybdate
Regulator family: ModE
Regulator locus tag: Cvib_1354
Regulog: ModE - Chlorobiales
